RNF111: innate immunity interactions
Curated in InnateDB. Organism: Homo sapiens.

ACTN3 interacts with RNF111 (physical association). two hybrid, PMID 25416956